Different pathways induced by ALS proteins converge on translational repression
Control of mRNA Translation in ALS Proteinopathy. Gianluca Cestra, et al. Front Mol Neurosci. 2017;10:85. PMC5362592, F1

Different pathways induced by ALS proteins converge on translational repression. Most of ALS proteins, including mutant SOD1, TDP-43, FUS, as well as DPRs (poly-dipeptide repeat proteins which are RAN-translated from G4C2 repeat expansion in C9orf72 gene), accumulate as misfolded and/or aggregated species inside cells (1). Interestingly, these protein aggregates are often found to be positive for stress granules markers suggesting a direct relationship between these two entities (2). SG formation is strongly associated to translational repression, which is indeed observed in ALS models linked to these genetic forms (3). Protein aggregates are able to induce ER stress, which is mediated by the activation of PERK kinase which in turn phosphorylates the translational initiation factor eIF2a (eIF2a-P; 4). eIF2a-P has a central role in cell stress response, since it represses the translation of most cellular mRNA, while promoting the synthesis of proteins that help to overcome stress, including chaperones. Dephosphorylation of eIF2a, mediated by the phosphatase GADD34, is then essential to turn off this pathway. Drugs such as GSK2606414, Salubrinal, Guanabenz and Sephin, that act on this mechanism have been tested in models for their therapeutic efficacy, giving conflicting results. Other ways, which are independent from eIF2a phosphorylation, might be responsible of translational repression induced by ALS proteins. Indeed, FUS and TDP-43 are both RNA-binding proteins involved in RNA transport as part of RNA transport granules, and ALS-associated mutations might affect the proper localization and translation of specific mRNAs (such as Rac1, GluR1 and Map1b) that are important for neuromuscular junction (NMJ) structure and function (5). Moreover, C9orf72 RNA foci sequester eIF2a, which might be less available for mRNA translation, thus resulting in translational inhibition and stress response (6). Finally, both repeat RNA foci and DPRs cause mRNA export defects, thus leading to the retention of mRNAs in cell nuclei and their reduced cytoplasmic availability (7). DPRs have been also found to directly bind mRNAs, making them less accessible to translation initiation factors, thus inhibiting protein translation (8).

Candidate Homo sapiens genes, from OCR of the figure and alias matching: FUS, EIF2A, SOD1, MAP1B, RAC1
Candidate Mus musculus genes, from OCR of the figure and alias matching: Fus, Eif2a, Sod1, Map1b, Rac1, Loca1
